# N-Acetoxy-4-aminobiphenyl
KEGG compound C03621

Properties
Formula: C14H13NO2
Exact mass: 227.0946
Mol weight: 227.26

Reactions
N-Hydroxy-4-acetylaminobiphenyl + N-Hydroxy-4-aminobiphenyl <=> N-Hydroxy-4-aminobiphenyl + N-Acetoxy-4-aminobiphenyl (R04271, EC 2.3.1.56)

Pathways
Chemical carcinogenesis - DNA adducts (map05204)

Networks
DNA adduct formation (cancer) (nt06250)

Cross-references
PubChem: 6405
ChEBI: 16395
J-GLOBAL: J2.743.702H
